# 2,3-Dinor-8-iso prostaglandin F2alpha
KEGG compound C14794
Also called: 2,3-Dinor-8-iso PGF2alpha

[Properties]
- Formula: C18H30O5
- Exact mass: 326.2093
- Mol weight: 326.43

[Pathways]
- Arachidonic acid metabolism (map00590)

[Classification]
- Lipids > FA  Fatty acyls > FA03 Eicosanoids > FA0301 Prostaglandins
- Lipids > FA  Fatty acyls > FA03 Eicosanoids > FA0311 Isoprostanes

[Cross-references]
- CAS: 221664-05-7
- PubChem: 17395792
- ChEBI: 34230
- LIPIDMAPS: LMFA03110010
- NIKKAJI: J1.052.712K
